Equation: (E)-ferulate + ATP + CoA = (E)-feruloyl-CoA + ADP + phosphate
Left side:
- (E)-ferulate [trans-ferulate]: CHEBI:29749; formula C10H9O4, charge -1; SMILES COc1cc(/C=C/C(=O)[O-])ccc1O
- ATP [ATP(4−)]: CHEBI:30616; formula C10H12N5O13P3, charge -4; SMILES Nc1ncnc2c1ncn2[C@@H]1O[C@H](COP(=O)([O-])OP(=O)([O-])OP(=O)([O-])[O-])[C@@H](O)[C@H]1O
- CoA [coenzyme A(4−)]: CHEBI:57287; formula C21H32N7O16P3S, charge -4; SMILES CC(C)(COP(=O)([O-])OP(=O)([O-])OC[C@H]1O[C@@H](n2cnc3c(N)ncnc32)[C@H](O)[C@@H]1OP(=O)([O-])[O-])[C@@H](O)C(=O)NCCC(=O)NCCS
Right side:
- (E)-feruloyl-CoA [trans-feruloyl-CoA(4−)]: CHEBI:87305; formula C31H40N7O19P3S, charge -4; SMILES COc1cc(/C=C/C(=O)SCCNC(=O)CCNC(=O)[C@H](O)C(C)(C)COP(=O)([O-])OP(=O)([O-])OC[C@H]2O[C@@H](n3cnc4c(N)ncnc43)[C@H](O)[C@@H]2OP(=O)([O-])[O-])ccc1O
- ADP [ADP(3−)]: CHEBI:456216; formula C10H12N5O10P2, charge -3; SMILES Nc1ncnc2c1ncn2[C@@H]1O[C@H](COP(=O)([O-])OP(=O)([O-])[O-])[C@@H](O)[C@H]1O
- phosphate [hydrogenphosphate]: CHEBI:43474; formula HO4P, charge -2; SMILES O=P([O-])([O-])O
Reaction SMILES (left to right): COC1=C(O)C=CC(/C=C/C(=O)[O-])=C1.NC1=NC=NC2=C1N=CN2[C@@H]1O[C@H](COP(=O)([O-])OP(=O)([O-])OP(=O)([O-])[O-])[C@@H](O)[C@H]1O.CC(C)(COP(=O)([O-])OP(=O)([O-])OC[C@H]1O[C@@H](N2C=NC3=C2N=CN=C3N)[C@H](O)[C@@H]1OP(=O)([O-])[O-])[C@@H](O)C(=O)NCCC(=O)NCCS>>COC1=C(O)C=CC(/C=C/C(=O)SCCNC(=O)CCNC(=O)[C@H](O)C(C)(C)COP(=O)([O-])OP(=O)([O-])OC[C@H]2O[C@@H](N3C=NC4=C3N=CN=C4N)[C@H](O)[C@@H]2OP(=O)([O-])[O-])=C1.NC1=NC=NC2=C1N=CN2[C@@H]1O[C@H](COP(=O)([O-])OP(=O)([O-])[O-])[C@@H](O)[C@H]1O.O=P([O-])([O-])O
Status: approved, chemically balanced.

Enzymes curated in Swiss-Prot (1 proteins, 1 organisms):
- Unknown prokaryotic organism: FCS1 (A0A2P1BT06; physiological direction left-to-right; experimental; PMID:30802241)

Literature: PMID:30802241, PMID:6870241, PMID:9611814

Enzyme classification: EC 6.2.1.34, trans-feruloyl-CoA synthase
Gene Ontology function: GO:0050563 trans-feruloyl-CoA synthase activity
Rhea entry RHEA:19389.
